Pathway: propanoate degradation
Organism: Corynebacterium efficiens (strain DSM 44549 / YS-314 / AJ 12310 / JCM 11189 / NBRC 100395)

Class: Organic acid metabolism

Member: Aconitate hydratase A, gene acn (CE1661), UniProt Q8FTA8, EC 4.2.1.3, 4.2.1.99
  citrate = D-threo-isocitrate [RHEA:10336]
  (2S,3R)-3-hydroxybutane-1,2,3-tricarboxylate = 2-methyl-cis-aconitate + H2O [RHEA:17941]
  Cofactors: [4Fe-4S] cluster
  Evidence for the pathway: by similarity
